A biochemical reaction

Equation:
2-(alpha-D-Glucosyl)-sn-glycerol 3-phosphate + H2O <=> 2-O-(alpha-D-Glucopyranosyl)glycerol + Orthophosphate

Compounds:
  H2O (C00001, H2O)
  Orthophosphate (C00009, H3PO4)
  2-(alpha-D-Glucosyl)-sn-glycerol 3-phosphate (C10517, C9H19O11P)
  2-O-(alpha-D-Glucopyranosyl)glycerol (C11546, C9H18O8)

Substrate-product pairs:
  2-(alpha-D-Glucosyl)-sn-glycerol 3-phosphate / 2-O-(alpha-D-Glucopyranosyl)glycerol (RC00017)

Name of this reaction: 2-O-(alpha-D-glucopyranosyl)-sn-glycerol-3-phosphate phosphohydrolase
KEGG reaction R05791

Enzymes:
  glucosylglycerol 3-phosphatase (EC 3.1.3.69)

Cross-references:
  RHEA: 22655
